Type: synthetic organic

Targets:
Excitatory amino acid transporter 1 [SLC1A3] (non-selective; human)
Excitatory amino acid transporter 2 [SLC1A2] (non-selective; human)
GluK1 [GRIK1] (agonist, full agonist, non-selective; human)
GluK2 [GRIK2] (agonist, full agonist, non-selective; human)
GluK3 [GRIK3] (agonist, full agonist, non-selective; human)
GluK4 [GRIK4] (agonist, full agonist, non-selective; human)
GluK5 [GRIK5] (agonist, full agonist, non-selective; human)

Ligand: [3H]SYM2081